Caption: (a) Regulation of FAS and mFAO by AMPK at normal or high ATP/ADP ratio. In this case, AMPK is in inactive state, ACC1 and ACC2 are active, and the accumulated malonyl-CoA inhibits the β-oxidation of fatty acids in the mitochondria by suppressing CPT1 and CPT2 activity. (b) Regulation of FAS and mFAO by AMPK at low ATP/ADP ratio. In this case, AMPK is in an active state (AMPK-P), ACC1 and ACC2 are deactivated, malonyl-CoA is removed by activated MCD, which eliminates the inhibition of CPT1 and CPT2 and activates the β-oxidation of fatty acids in the mitochondria. The green arrows indicated the expressed pathway. The gray arrows indicate the suppressed pathway. The red blunt ends indicate the inhibition of a particular enzyme. The red arrows indicated the activation of a particular enzyme. ACC1 and ACC2: acetyl-CoA carboxylases 1 and 2; ACLY: ATP citrate lyase; AMPK: 5′AMP-activated protein kinase (dephosphorylated state); CIC: mitochondrial citrate carrier; CTP1 and CTP2: carnitine palmitoyl transferases 1 and 2; F6P: fructose-6-phosphate/fructose-1,6-bisphosphate; G6P: glucose-6-phosphate; GAP: glyceraldehyde-3-phosphate; a-KG: a-ketoglutarate; MCD: malonyl-CoA decarboxylase; MPC: mitochondrial pyruvate carrier; OAA: oxaloacetate; PDH: pyruvate dehydrogenase; PC: pyruvate carboxylase; PFK1: phosphofructokinase-1; PEP: phosphoenolpyruvate; PK: pyruvate kinase; Succ: succinate.
Paper: A “Weird” Mitochondrial Fatty Acid Oxidation as a Metabolic “Secret” of Cancer. Zhivko Zhelev, et al. Oxid Med Cell Longev. 2022;2022:2339584. PMC8847026, F3
Pathway figure: “Weird” Mitochondrial Fatty Acid Oxidation as a Metabolic “Secret” of Cancer
